Reaction: CDP-1,2-diacylglycerol + Choline <-> CMP + Phosphatidylcholine (SABIO-RK)
Pathways: Biosynthesis of secondary metabolites; Glycerophospholipid metabolism
KEGG Reaction: R05794